D-Erythrulose 4-phosphate (cpd02268) in ModelSEED biochemistry

formula C4H7O7P, charge -2, mass 199.0; SMILES O=C(CO)[C@H](O)COP(=O)([O-])[O-]; InChIKey WUVPHPUDYOVMOE-SCSAIBSYSA-L

Synonyms: (2R)-2,4-dihydroxy-3-oxobutyl phosphate; (3R)-1,3-dihydroxy-4-(phosphonatooxy)butan-2-one

KEGG C03604; MetaCyc CPD-19133; ChEBI 90796

Formed in:
- ATP + D-Erythrulose <=> ADP + H+ + D-Erythrulose 4-phosphate (rxn40933, EC 2.7.1.210)
- Erythrulose 1-phosphate <=> D-Erythrulose 4-phosphate (rxn45386, EC 5.3.1.33)
Consumed in:
- D-Erythrulose 4-phosphate <=> D-Erythrose4-phosphate (rxn45643, EC 5.3.1.34)